Relations of Homo sapiens GPATCH8 in Comparative Toxicogenomics Database, through Pathway Commons
This database curates links between chemicals and genes. Its gene-to-gene pairs are inferred by rule, often only because both genes are linked to the same chemical, so the cited papers may not show a direct effect.

GPATCH8 has its expression controlled by INS [PMID 28628672].
GPATCH8 has its state changed by AQP7 [PMID 11972053, 32406909]; AQP9 [PMID 11972053, 19341753, 32406909]; AS3MT [PMID 28537708, 32406909]; CTSL [PMID 23968587, 32406909]; GSTO1 [PMID 16930657, 32406909]; OGA; PNP [PMID 12928150, 19248796, 32406909]; SLCO1B1 [PMID 16479312, 32406909].
GPATCH8 is affected by 3-isobutyl-1-methyl-7H-xanthine [PMID 28628672]; 4,4'-sulfonyldiphenol [PMID 28628672]; Aflatoxin B2 alpha [PMID 30157460]; Delta(9)-tetrahydrocannabinol [PMID 29691375]; FR900359 [PMID 37730182]; Lactic Acid [PMID 30851411]; N(alpha)-methyl-L-tryptophan [PMID 31054353]; Vitamin E [PMID 19244175]; arsenite(3-) [PMID 32406909]; caffeine [PMID 35688186]; cisplatin [PMID 27594783]; dexamethasone [PMID 28628672]; dicrotophos [PMID 28302478]; doxorubicin [PMID 29803840]; enzyme inhibitor [PMID 23301498]; hexadecanoic acid [PMID 28073184]; hydrogen peroxide [PMID 18951874]; indometacin [PMID 28628672]; iron dichloride [PMID 35984750]; ribonucleotide; testosterone enanthate [PMID 17440010]; theophylline [PMID 18951874]; valproic acid [PMID 25979313, 28001369].
GPATCH8 is in a complex with G3BP1.